MEIS2: innate immunity interactions
Curated in InnateDB. Organism: Homo sapiens.

- ANXA1 interacts with MEIS2 (physical association). two hybrid, PMID 25416956
- MEIS2 physically interacts with SQSTM1 (physical interaction). pull down, epithelial cell, kidney cell line, PMID 14702098
- SATB2 interacts with MEIS2 (physical association; MEIS2 dna). chromatin immunoprecipitation assay, epithelial cell, colorectal adenocarcinoma cell line, PMID 27784965